LINC02643 (Homo sapiens): relations recorded in Comparative Toxicogenomics Database

LINC02643 is affected by BKM120 [PMID 36139627]; S-(1,2-dichlorovinyl)-L-cysteine [PMID 35811015]; sotorasib [PMID 36139627]; trametinib [PMID 36139627].